NPC1 like intracellular cholesterol transporter 1
Class: transporter
Family: SLC65 NPC-type cholesterol transporters
Genes: human NPC1L1; mouse Npc1l1; rat Npc1l1

Ligands:
- Approved drug: ezetimibe (antagonist, inhibition, selective; pKd 6.7; human; PMID 15928087)